A KEGG ortholog group

Pathways:
* Two-component system (map02020)

Name of this ortholog: short-chain fatty acids transporter
KEGG ortholog K02106
Symbol: atoE

Genes in model organisms:
* Escherichia coli K-12 MG1655: atoE
* Pseudomonas aeruginosa PAO1: PA2002

Cross-references:
* COG: COG2031
* TC: 2.A.73.1
